Tryptophan metabolism in Escherichia coli O26:H11 str. 11368
Subsystem of iECO26_1355, a genome-scale metabolic model of Escherichia coli O26:H11 str. 11368. It holds 1 reaction and 1 gene.

reaction | equation | compartment | EC | gene rule | PMID
TRPTA: Tryptophan transaminase | 2-Oxoglutarate + L-Tryptophan <=> L-Glutamate + Indolepyruvate C11H8NO3 | cytosol | 2.6.1.27 | tyrB [ECO26_5170] | -